Relations of Homo sapiens SLC6A4 in Comparative Toxicogenomics Database, through Pathway Commons
This database curates links between chemicals and genes. Its gene-to-gene pairs are inferred by rule, often only because both genes are linked to the same chemical, so the cited papers may not show a direct effect.

SLC6A4 catalyses a step that follows the step catalysed by CAT [PMID 11435997, 15972295, 16476009, 20452607, 24841869, 29908239 and 1 more]; HTR1D [PMID 15972295, 16476009, 17203304, 20452607, 24841869, 29908239 and 1 more]; ITGB3 [PMID 15972295, 16476009, 16724005, 17203304, 20452607, 24841869 and 2 more]; MAOA [PMID 15972295, 16476009, 18405062, 20452607, 24841869, 29908239 and 1 more]; PARP1 [PMID 15972295, 16476009, 20452607, 21990073, 24841869, 29908239 and 1 more]; TPH1 [PMID 15972295, 16476009, 17203304, 18405062, 20452607, 24841869 and 2 more].
SLC6A4 catalyses a step that precedes the step catalysed by CGA [PMID 17234900, 23071612]; CGB3 [PMID 17234900, 19541795]; CGB5 [PMID 17234900, 19541795]; CGB8 [PMID 17234900, 19541795]; LHB [PMID 17234900, 23071612]; SLC18A1 [PMID 8245983, 17203304]; SLC18A2 [PMID 2892215, 7681602, 7823026, 15475732, 17203304, 17506858 and 2 more]; SLC22A3 [PMID 17203304, 20858707]; SLC29A4 [PMID 17203304, 20858707]; SLC6A3 [PMID 12719981, 17203304, 17250655]; STXBP3 [PMID 17203304, 18556422].
SLC6A4 changes the state of ARRB2 [PMID 17234900, 25191754]; BID [PMID 11076827, 17203304]; CARM1 [PMID 17234900, 20360387]; CXCL8 [PMID 15802305, 17203304]; DISC1 [PMID 16293762, 17234900]; ESR1 [PMID 17234900, 20360387]; GLP1R [PMID 17234900, 25191754]; GRK2 [PMID 17234900, 25191754]; HRH2 [PMID 17234900]; HTR1A [PMID 17203304, 30102254]; HTR1B [PMID 17203304, 20204739, 30102254]; HTR1E [PMID 17203304, 30102254]; HTR1F [PMID 17203304, 30102254]; HTR2A [PMID 16314884, 17203304]; HTR2B [PMID 9857084, 17203304, 27449567]; HTR3A [PMID 17203304, 17360702]; HTR3B [PMID 17203304, 17360702]; HTR7 [PMID 17203304]; IL12B [PMID 15802305, 17203304]; IL1B [PMID 15802305, 17203304]; IL6 [PMID 15802305, 17203304]; INHBA [PMID 17234900, 20074812]; PDE4B [PMID 16293762, 17234900]; PRL [PMID 17000009, 17234900, 20074812]; PTK2 [PMID 12826277, 17203304, 17234900, 24650663].
SLC6A4 changes the state of RAP1B [PMID 17234900, 21693435]; SLC18A2 [PMID 7912402, 17203304]; SLC6A2 [PMID 29908239, 30776375]; SLC6A3 [PMID 29908239, 30776375]; TFF1 [PMID 17234900, 20360387]; TNF [PMID 15802305, 17203304].
SLC6A4 controls production of 3',5'-cyclic AMP [PMID 17234900]; serotonin [PMID 17203304].
SLC6A4 has its expression controlled by IFNA2 [PMID 16476009].
SLC6A4 has its state changed by ABCG2 [PMID 16272152, 37660740]; CAT [PMID 11435997, 16272152, 20204739]; CYP2C9 [PMID 14726986, 15094477, 16272152]; CYP2D6 [PMID 14726986, 15094477, 16272152]; ESR1 [PMID 16272152, 31689473]; GCLC [PMID 16272152]; HTR1D [PMID 16272152, 17203304, 20204739]; ITGB3 [PMID 16272152, 16724005, 17203304, 20204739]; MAOA [PMID 16272152, 18405062, 20204739]; MT1A [PMID 16272152, 22995156]; MT2A [PMID 16272152, 20303360, 21328412]; PARP1 [PMID 16272152, 20204739, 21990073]; SLC11A2 [PMID 12388109, 16272152, 22562489, 28904291]; SLC39A14 [PMID 16272152, 28904291]; SLC39A8 [PMID 16272152, 22345571, 26102734, 34822840]; SLC47A1 [PMID 16272152, 27871888]; SLC47A2 [PMID 16272152, 27871888]; SLC6A2 [PMID 29908239, 30776375]; SLC6A3 [PMID 29908239, 30776375]; TNF [PMID 16272152, 22345571]; TPH1 [PMID 16272152, 17203304, 18405062, 20204739]; TRPM7 [PMID 16272152, 32080757]; TRPV5 [PMID 16272152, 23968883]; TRPV6 [PMID 16272152, 21146870, 23968883].
SLC6A4 is affected by (S)-colchicine [PMID 34748853]; 17beta-estradiol [PMID 34748853]; 2,2',4,4',5,5'-hexachlorobiphenyl [PMID 23146750]; 2,5-dimethoxy-4-bromophenethylamine [PMID 28506818]; 3,4-methylenedioxymethamphetamine [PMID 16054768, 18661256, 20483717, 25370842, 26610922, 28506818 and 2 more]; 4,4'-sulfonyldiphenol [PMID 26186136, 34748853]; CGP 52608 [PMID 28238834]; Citalopram [PMID 17234900, 30592962]; Citalopram analog [PMID 17234900, 30592962]; Glyphosate [PMID 34748853]; Mazindol; N-Nitrosopyrrolidine [PMID 32234424]; O-methyleugenol [PMID 32234424]; aflatoxin B1 [PMID 34748853]; amphetamine [PMID 28506818]; aripiprazole; aristolochic acid A [PMID 33212167]; benzo[a]pyrene [PMID 26238291, 27901495, 32234424]; bisphenol A [PMID 23146750, 23567477, 26141625, 30951980, 31601247, 32156529 and 1 more]; cadmium atom; clomipramine; cocaine [PMID 11207425, 18321529, 28506818, 33785354]; copper(II) sulfate [PMID 19549813]; cyclosporin A [PMID 25562108]; ethylparaben [PMID 37690743].
SLC6A4 is affected by fluoxetine [PMID 16951736, 17289086, 28506818]; formaldehyde [PMID 27905399]; fulvestrant [PMID 31601247]; fumonisin B1 [PMID 34748853]; gabapentin [PMID 34748853]; hydrogen peroxide [PMID 20044591]; hydroxyurea [PMID 34748853]; lamivudine [PMID 16476009]; lithium chloride [PMID 34748853]; mepyramine; methamphetamine [PMID 15900317, 16389202, 18841348]; monensin A [PMID 29908239]; monocrotaline [PMID 17042913]; nisoxetine; nomifensine; ochratoxin A [PMID 34748853]; paroxetine [PMID 10575045, 16055263]; perfluorooctane-1-sulfonic acid [PMID 32790152]; perfluorooctanoic acid [PMID 32790152]; piperazines; quercetin [PMID 21632981]; ribavirin [PMID 16476009]; serotonin [PMID 33785354]; sertraline [PMID 17042913]; simvastatin [PMID 15740995].
SLC6A4 is affected by sulfadiazine [PMID 34748853]; tianeptine; triclosan [PMID 30510588]; urethane [PMID 28818685]; valproic acid [PMID 33150595, 34742744, 34748853]; vortioxetine.
SLC6A4 is in a complex with RORA; SYK.